Cholesterol dysregulation in RPE and drusen formation
Understanding the link between lipid and ocular disorders for effective therapy. Muhammad Zulfiqah Sadikan, et al. Arch Med Sci. 2026;22(2). PMC13266743, F2

Proposed mechanism of cholesterol dysregulation in RPE and drusen formation. The diagram illustrates the biosynthetic and regulatory pathways involving HMGCR and SREBP-2 in the context of AMD pathology
